mir27b (ZFIN:ZDB-MIRNAG-081210-8)
GO-CAM causal activity model. Organism: Danio rerio.

Annotated activities:
- mir27b acts causally upstream of or within RNA destabilization [physical interaction: PMID 22207734]
- mir27b acts causally upstream of or within negative regulation of adipose tissue development [mutant phenotype: PMID 29286302]
- mir27b acts causally upstream of or within positive regulation of angiogenesis [mutant phenotype: PMID 22184411]
- mir27b acts causally upstream of or within venous blood vessel development [mutant phenotype: PMID 22207734]
- mir27b acts causally upstream of or within regulation of angiogenesis [mutant phenotype: PMID 22207734]
- mir27b acts causally upstream of or within negative regulation of lipid biosynthetic process [mutant phenotype: PMID 29286302]